malonyl-CoA:malonyl-CoA malonyltransferase (3,5-dihydroxyphenylacetyl-CoA-forming)
KEGG reaction R06625

Equation
4 Malonyl-CoA <=> 3,5-Dihydroxyphenylacetyl-CoA + 3 CoA + 4 CO2 + H2O

Compounds
* H2O (C00001, H2O)
* CoA (C00010, C21H36N7O16P3S)
* CO2 (C00011, CO2)
* Malonyl-CoA (C00083, C24H38N7O19P3S)
* 3,5-Dihydroxyphenylacetyl-CoA (C12324, C29H42N7O19P3S)

Substrate-product pairs
* CoA / Malonyl-CoA (RC00004)
* Malonyl-CoA / 3,5-Dihydroxyphenylacetyl-CoA (RC02933)

Pathways
* Biosynthesis of vancomycin group antibiotics (map01055)
* Biosynthesis of secondary metabolites (map01110)

Enzymes
* 3,5-dihydroxyphenylacetyl-CoA synthase (EC 2.3.1.246)

Orthologs
* 3,5-dihydroxyphenylacetyl-CoA synthase (dpgA, K16424)
* isomerase DpgB (dpgB, K16425)
* dehydration protein DpgD (dpgD, K16426)

Comment
* typeIII polyketide synthase, DpgA
* dehydratase/isomerase, DpgB+DpgD
* multi-step reaction

Cross-references
* RHEA: 44747
